Pathway figure: Integrated regulation of autophagy and apoptosis by EEF2K controls cellular fate and modulates the efficacy of curcumin and velcade against tumor cells
Paper: Integrated regulation of autophagy and apoptosis by EEF2K controls cellular fate and modulates the efficacy of curcumin and velcade against tumor cells. Yan Cheng, et al. Autophagy. 2013 Feb 1;9(2):208-219. PMC3552884, F8
Candidate Homo sapiens genes, from OCR of the figure and alias matching: EIF2AK3, ATF4, DDIT4, MTOR, EEF2K

Caption: Figure 8. Regulatory role of the EIF2AK3-EIF2S1-ATF4 pathway in autophagy in tumor cells undergoing ER stress. ER stress induces EIF2AK3-EIF2S1 phosphorylation and ATF4 activation, which induces LC3 transcription and stimulates autophagy. Activation of ATF4 also promotes autophagy by activating DDIT4, which increases EEF2K activity by inhibiting the negative regulation of MTOR on EEF2K. When autophagy is not sufficient to reduce ER stress, cells may undergo ER stress-mediated cell death by apoptosis. Full line: direct regulation; dotted line: indirect regulation.
